Left side:
- uridine in 5S rRNA: GENERIC:11731; reactive part UMP residue (CHEBI:65315)
Right side:
- pseudouridine in 5S rRNA: GENERIC:11730; reactive part psi-uridine residue (CHEBI:65314)
Reaction SMILES (left to right): *O[C@H]1[C@@H](O)[C@H](N2C=CC(=O)NC2=O)O[C@@H]1COP(*)(=O)[O-]>>*O[C@H]1[C@@H](O)[C@H](C2=CNC(=O)NC2=O)O[C@@H]1COP(*)(=O)[O-]
Status: approved, chemically balanced.

Enzymes curated in Swiss-Prot (20 proteins, 14 organisms):
- Saccharomyces cerevisiae (strain ATCC 204508 / S288c) (Baker's yeast): CBF5, H/ACA ribonucleoprotein complex subunit CBF5 (P33322; curator inference); PUS7, Multisubstrate pseudouridine synthase 7 (Q08647; experimental; PMID:14561887)
- Aspergillus fumigatus (strain ATCC MYA-4609 / CBS 101355 / FGSC A1100 / Af293) (Neosartorya fumigata): cbf5, H/ACA ribonucleoprotein complex subunit cbf5 (O43102; by similarity)
- Aspergillus nidulans (strain FGSC A4 / ATCC 38163 / CBS 112.46 / NRRL 194 / M139) (Emericella nidulans): cbf5, H/ACA ribonucleoprotein complex subunit CBF5 (O43100; by similarity)
- Bos taurus (Bovine): RPUSD4, Pseudouridylate synthase RPUSD4, mitochondrial (Q5E9Z1; by similarity)
- Candida albicans (strain SC5314 / ATCC MYA-2876) (Yeast): CBF5, H/ACA ribonucleoprotein complex subunit CBF5 (O43101; by similarity)
- Danio rerio (Zebrafish) (Brachydanio rerio): dkc1, H/ACA ribonucleoprotein complex subunit DKC1 (F1Q749; by similarity); rpusd4, Pseudouridylate synthase RPUSD4, mitochondrial (Q6DBR0; by similarity)
- Gallus gallus (Chicken): DKC1, H/ACA ribonucleoprotein complex subunit DKC1 (Q5ZJH9; by similarity)
- Homo sapiens (Human): DKC1, H/ACA ribonucleoprotein complex subunit DKC1 (O60832; curator inference; PMID:25219674); RPUSD4, Pseudouridylate synthase RPUSD4, mitochondrial (Q96CM3; curator inference; PMID:27974379)
- Kluyveromyces lactis (strain ATCC 8585 / CBS 2359 / DSM 70799 / NBRC 1267 / NRRL Y-1140 / WM37) (Yeast) (Candida sphaerica): CBF5, H/ACA ribonucleoprotein complex subunit CBF5 (O13473; by similarity)
- Mus musculus (Mouse): Rpusd4, Pseudouridylate synthase RPUSD4, mitochondrial (Q9CWX4; by similarity); Dkc1, H/ACA ribonucleoprotein complex subunit DKC1 (Q9ESX5; by similarity)
- Rattus norvegicus (Rat): Dkc1, H/ACA ribonucleoprotein complex subunit DKC1 (P40615; by similarity); Rpusd4, Pseudouridylate synthase RPUSD4, mitochondrial (Q4QQT0; by similarity)
- Schizosaccharomyces pombe (strain 972 / ATCC 24843) (Fission yeast): cbf5, H/ACA ribonucleoprotein complex subunit cbf5 (O14007; by similarity); pus7, Multisubstrate pseudouridine synthase 7 (O74343; by similarity)
- Thermochaetoides thermophila (strain DSM 1495 / CBS 144.50 / DAOM 24625 / IMI 039719) (Chaetomium thermophilum): CBF5, H/ACA ribonucleoprotein complex subunit CBF5 (G0SGK0; by similarity)
- Xenopus tropicalis (Western clawed frog) (Silurana tropicalis): rpusd4, Pseudouridylate synthase RPUSD4, mitochondrial (Q28C59; by similarity)

Literature: PMID:14561887

These participants make up RHEA:47036: uridine in 5S rRNA = pseudouridine in 5S rRNA
Gene Ontology function: GO:0120159 rRNA pseudouridine synthase activity
Specific form of: a uridine in rRNA = a pseudouridine in rRNA (RHEA:54568)
